MNXR94724: 2 3 cyclic nucleotide 2 phosphodiesterase 2 3 cyclic CMP

Reaction: H(+) + 3'-CMP = 2',3'-cyclophospho-CMP + H2O
Mass and charge balanced.
Compounds:
- H(+) (MNXM1; mnx:PROTON), H, charge 1, SMILES [H+]
- 3'-CMP (MNXM2182; chebi:60875), C9H12N3O8P, charge -2, SMILES NC1=NC(=O)N([C@@H]2O[C@H](CO)[C@@H](OP(=O)([O-])[O-])[C@H]2O)C=C1
- 2',3'-cyclophospho-CMP (MNXM3148; chebi:60877), C9H11N3O7P, charge -1, SMILES NC1=NC(=O)N([C@@H]2O[C@H](CO)[C@H]3OP(=O)([O-])O[C@H]32)C=C1
- H2O (WATER; mnx:WATER), H2O, charge 0, SMILES [H]O[H]
EC numbers: 3.1.4.16 (2',3'-cyclic-nucleotide 2'-phosphodiesterase); 4.6.1.18 (pancreatic ribonuclease)

The same reaction in each source database:
- BiGG 23CN2P3 (2 3 cyclic nucleotide 2 phosphodiesterase 2 3 cyclic CMP): H+ + 3  CMP C9H12N3O8P = H2O H2O + 2',3'-Cyclic CMP
- BiGG 23PDE4pp (2',3'-cyclic-nucleotide phosphodiesterase (CMP) (periplasm)): 3  CMP C9H12N3O8P + H+ = 2',3'-Cyclic CMP + H2O H2O
- KEGG R03929 (2',3'-cyclic CMP 3'-nucleotidohydrolase): 2',3'-Cyclic CMP + H2O <=> 3'-CMP
- MetaCyc RXN-14112: cytidine 2',3'-cyclic monophosphate + H2O => cytidine-3'-monophosphate + H+
- Rhea 27882: 2',3'-cyclophospho-CMP + H2O = 3'-CMP + H(+)
- SABIO-RK 518: H2O + 2',3'-Cyclic CMP = Cytidine 3'-phosphate
- ModelSEED rxn02762 (2',3'-Cyclic CMP 3'-nucleotidohydrolase; 2',3'-cyclic-nucleotide 2'-phosphodiesterase (2',3' cyclic CMP); 2',3'-cyclic-nucleotide phosphodiesterase (CMP); R03929): H2O + 2',3'-Cyclic CMP = H+ + 3'-CMP
- ModelSEED rxn19340 (2',3'-cyclic-nucleotide phosphodiesterase (CMP) (periplasm); 2',3'-Cyclic CMP 3'-nucleotidohydrolase; 2',3'-cyclic-nucleotide 2'-phosphodiesterase (2',3' cyclic CMP); 2',3'-cyclic-nucleotide phosphodiesterase (CMP); 23PDE4pp): H2O + 2',3'-Cyclic CMP = H+ + 3'-CMP
- VMH 23PDE4: Water + 2,3-Cyclic CMP => h + 3-cmp
